EST3 (SGD:S000006432)
Organism: Saccharomyces cerevisiae S288C
Type: Gene Ontology causal activity model

Annotated activities:
- EST3 has DNA/RNA helicase activity [PMID 16884717]
- EST3 has GTPase activity [PMID 20884318]
- CPX-21 has enzyme activator activity; input CPX-3298; part of regulation of catalytic activity (input CPX-3298) [PMID 39913192]
- CPX-21 has enzyme activator activity; input HFM1; part of regulation of catalytic activity (primary input HFM1) [PMID 41851108]
- EST3 acts in telomere maintenance via telomerase [PMID 10898986, PMID 8978029]
- EST3 has telomeric repeat DNA binding [PMID 16884717]
Other statements:
- EST3 (located in cytosol) [PMID 26928762]
- EST3 (located in nucleus) [PMID 12101098]
- EST3 (part of telomerase holoenzyme complex) [PMID 10898986]